Regulon: ZntR regulon
Species: Erwinia amylovora ATCC 49946
Database: RegPrecise 3
Biological process: Zinc resistance
Effector: Zinc ion, (Zn2+)
Regulator family: MerR
Regulator locus tag: EAM_3170
Regulog: ZntR - Enterobacteriales
Regulator type: Transcription factor
Regulation mode: activator
Size: 1 genes in 1 operons
Method: comparative genomics reconstruction; positions are relative to the first gene's start codon

Regulated operons:
Operon zntA
  Site: ACTCTGGAGCTAACTCCAGAGT at -76 (score 6.9)
  zntA (EAM_3299): Lead, cadmium, zinc and mercury transporting ATPase (EC 3.6.3.3) (EC 3.6.3.5); Copper-translocating P-type ATPase (EC 3.6.3.4)
